SynGO synapse annotation of Rhob
Organism: Mus musculus
Type: Gene Ontology causal activity model
Rationale: RHOB KO neurons show changes in spine morphology, including increases in spine length, head diameter and neck width as compared to wildtype mice. This is associated with increases in length of mushroom and thin spines, and increases in spine head of mushroom spines. RHOB KO mice also show impaired paired pulse facilitation and post-tetanic potentiation responses after high frequency stimulation.. Experimental description: Materials and Methods "RhoB homozygous null mice. Mice heterozygous for deletion of the RhoB gene (Liu et al., 2001) were generously provided by Prof. G. Prendergast"
Gene products: Rhob

Annotated activities:
1. activity of Rhob [PMID 20203211]
   part of: regulation of modification of postsynaptic structure (occurs in Schaffer collateral - CA1 synapse) [PMID 20203211]